(R)-pantothenate biosynthesis in Agathobacter rectalis (strain ATCC 33656 / DSM 3377 / JCM 17463 / KCTC 5835 / VPI 0990) (Eubacterium rectale)

Class: Cofactor biosynthesis

Sub-pathway: beta-alanine from L-aspartate
Step 1 of 1: Aspartate 1-decarboxylase, gene panD (EUBREC_2499), UniProt C4ZG24, EC 4.1.1.11
  L-aspartate + H(+) = beta-alanine + CO2 [RHEA:19497]
  Cofactors: pyruvate
  Location: Cytoplasm
  Function: Catalyzes the pyruvoyl-dependent decarboxylation of aspartate to produce beta-alanine.
  Evidence for the pathway: by sequence model
